MetaCyc pathway: poly(ribitol phosphate) wall teichoic acid biosynthesis II (S. aureus)

22 reactions in ModelSEED biochemistry, ordered through shared intermediates.

1. rxn00297 | UDP-N-acetyl-D-glucosamine 2-epimerase | UDP-N-acetylglucosamine <=> UDP-N-acetyl-D-mannosamine | EC 5.1.3.14; dG'0 -0.6 +/- 0.0 kcal/mol (openTECR)
2. rxn03852 | UDP-N-acetyl-D-mannosamine:N-acetyl-beta-D-glucosaminyldiphosphoundecaprenol beta-1,4-N-acetylmannosaminyltransferase | UDP-N-acetyl-D-mannosamine + Undecaprenyl diphospho N-acetyl-glucosamine <=> UDP + H+ + N-Acetyl-beta-D-mannosaminyl-1,4-N-acetyl-D- glucosaminyldiphosphoundecaprenol | EC 2.4.1.187; dG'0 -2.1 +/- 0.5 kcal/mol (eQuilibrator)
3. rxn27283 | TEICHOICSYN3-RXN.c | CDPglycerol + N-Acetyl-beta-D-mannosaminyl-1,4-N-acetyl-D- glucosaminyldiphosphoundecaprenol <=> CMP + H+ + prenyl-P-P-GlcNAc-ManNAc-P-Gro | EC 2.7.8.-, 2.7.8.44
4. rxn47269 | unnamed reaction | CDPglycerol + prenyl-P-P-GlcNAc-ManNAc-P-Gro <=> CMP + H+ + 4-O-[(2R)-glycerophospho]2-N-acetyl-beta-D-mannosaminyl-(1->4)-N-acetyl-alpha-D-glucosaminyl-diphospho-ditrans,octacis-undecaprenol | EC 2.7.8.45
5. rxn45057 | unnamed reaction | CDP-ribitol + 4-O-[(2R)-glycerophospho]2-N-acetyl-beta-D-mannosaminyl-(1->4)-N-acetyl-alpha-D-glucosaminyl-diphospho-ditrans,octacis-undecaprenol <=> CMP + H+ + 4-O-(D-ribitylphospho)-di[(2R)-1-glycerophospho]-N-acetyl-beta-D-mannosaminyl-(1->4)-N-acetyl-alpha-D-glucosaminyl-diphospho-ditrans,octacis-undecaprenol
6. rxn45704 | unnamed reaction | 2 CDP-ribitol + 4-O-(D-ribitylphospho)-di[(2R)-1-glycerophospho]-N-acetyl-beta-D-mannosaminyl-(1->4)-N-acetyl-alpha-D-glucosaminyl-diphospho-ditrans,octacis-undecaprenol <=> 2 CMP + 2 H+ + CPD-19303
7. rxn45439 | unnamed reaction | UDP-N-acetylglucosamine + CPD-19303 <=> UDP + H+ + CPD-19793 | EC 2.4.1.70
8. rxn41677 | unnamed reaction | UDP-N-acetylglucosamine + CPD-19793 <=> UDP + H+ + CPD-19311 | EC 2.4.1.355
9. rxn42597 | unnamed reaction | H2O [inside] + ATP [inside] + CPD-19311 [inside] => ADP [inside] + Phosphate [inside] + H+ [inside] + CPD-19311 [outside] | dG'0 -6.3 +/- 0.1 kcal/mol (eQuilibrator)
10. rxn44678 | unnamed reaction | 1-Phosphatidyl-2-O-D-Ala-Glycerol + CPD-19311 <=> L-1-PHOSPHATIDYL-GLYCEROL + CPD-19305
11. rxn42944 | unnamed reaction | L-1-PHOSPHATIDYL-GLYCEROL + D-Ala-DltC <=> ACP + 1-Phosphatidyl-2-O-D-Ala-Glycerol | EC 2.3.1.M31
12. rxn00621 | CTP:sn-glycerol-3-phosphate cytidylyltransferase | CTP + H+ + Glycerol-3-phosphate <=> PPi + CDPglycerol | EC 2.7.7.39; dG'0 -1.5 +/- 0.5 kcal/mol (eQuilibrator)
13. rxn01112 | D-Ribitol-5-phosphate:NAD+ 2-oxidoreductase | NAD + Ribitol 5-phosphate <=> NADH + H+ + D-Ribulose5-phosphate | EC 1.1.1.137; dG'0 6.9 +/- 0.5 kcal/mol (eQuilibrator)
14. rxn01113 | D-Ribitol-5-phosphate:NADP+ 2-oxidoreductase | NADP + Ribitol 5-phosphate <=> NADPH + H+ + D-Ribulose5-phosphate | EC 1.1.1.137, 1.1.1.405; dG'0 6.9 +/- 0.5 kcal/mol (eQuilibrator)
15. rxn02089 | CTP:D-ribitol-5-phosphate cytidylyltransferase | CTP + H+ + Ribitol 5-phosphate <=> PPi + CDP-ribitol | EC 2.7.7.40; dG'0 -3.0 +/- 0.5 kcal/mol (eQuilibrator)
16. rxn06227 | D-Alanine:poly(ribitol phosphate) ligase (AMP-forming) | ATP + D-Alanine + (Ribitol phosphate)n <=> PPi + AMP + O-D-Alanyl-poly(ribitol phosphate) | EC 6.1.1.13
17. rxn08040 | UDP-N-acetyl-D-glucosamine:undecaprenyl-phosphate N-acetyl-D-glucosamine phosphotransferase | UDP-N-acetylglucosamine + Undecaprenylphosphate <=> UMP + Undecaprenyl diphospho N-acetyl-glucosamine | EC 2.7.8.33
18. rxn19774 | WecA | UDP-N-acetylglucosamine + di-trans,poly-cis-Undecaprenyl phosphate <=> UMP + Undecaprenyl diphospho N-acetyl-glucosamine | EC 2.7.8.33
19. rxn17605 | poly(ribitol-phosphate) beta-glucosyltransferase | (Ribitol phosphate)n + UDP-GLUCOSE <=> UDP + H+ + beta-D-glucosylpoly (ribotol phosphate) | EC 2.4.1.53
20. rxn20778 | D-ribitol-5-phosphate:NAD(P)+ 2-oxidoreductase | Ribitol 5-phosphate + NAD-P-OR-NOP <=> H+ + D-Ribulose5-phosphate + NADH-P-OR-NOP | EC 1.1.1.137
21. rxn47312 | unnamed reaction | ATP + D-Alanine + ACP <=> PPi + AMP + D-Ala-DltC | EC 6.2.1.54
22. rxn47076 | unnamed reaction | H2O + GlcNAc-(1->4)-MurNAc(oyl-L-Ala-gamma-D-Glu-L-Lys-(Gly)5-D-Ala-D-Ala)-diphosphoundecaprenol + CPD-19305 <=> 2 H+ + Bactoprenyl diphosphate + di-trans,poly-cis-Undecaprenyl phosphate + Rbo-P-Teichoic-aureus-peptidoglycan

Classes: Teichoic Acid Biosynthesis; Cell Wall Biosynthesis; Cell Structure Biosynthesis